Model for the mechanisms characterized in the present study showing the sequence of events that mediate CO2 regulation of S-type anion channels and stomatal closing
Central functions of bicarbonate in S-type anion channel activation and OST1 protein kinase in CO2 signal transduction in guard cell. Shaowu Xue, et al. EMBO J. 2011 Apr 20;30(8):1645-1658. PMC3102275, Figure 9

Model for the mechanisms characterized in the present study showing the sequence of events that mediate CO2 regulation of S-type anion channels and stomatal closing. In this model, CA1/CA4, OST1 and SLAC1 function as positive mediators, and the HT1 protein kinase functions as a negative regulator of high CO2-incuded stomatal closing. [Ca2+]i sensitivity priming and [Ca2+]i-independent mechanisms are proposed to regulate SLAC1-dependent S-type anion currents in parallel via an ‘AND'-like gate. In this ‘AND'-like gate, one ‘input' occurs via the OST1 pathway, and the other ‘input' is mediated by the Ca2+ sensitivity priming pathway. Convergence with abscisic acid (ABA) signalling is also indicated here. CA, carbonic anhydrase; OST1, open stomata 1; HT1, high leaf temperature 1; SLAC1, slow anion channel; PYR/RCAR, ABA receptors.

Candidate Homo sapiens genes, from OCR of the figure and alias matching: RPN1, CA4, CA1
